DAXX-AXIN complex

Organism: Homo sapiens

Subunits:
Axin-1 (AXIN1, UniProt O15169). Component of the beta-catenin destruction complex required for regulating CTNNB1 levels through phosphorylation and ubiquitination, and modulating Wnt-signaling. Controls dorsoventral patterning via two opposing effects; down-regulates CTNNB1 to inhibit the Wnt signaling pathway and ventralize embryos, but also dorsalizes embryos by activating a Wnt-independent JNK signaling pathway. In Wnt signaling, probably facilitates the phosphorylation of CTNNB1 and APC by GSK3B. Likely to function as a tumor suppressor. Facilitates the phosphorylation of TP53 by HIPK2 upon ultraviolet irradiation. Enhances TGF-beta signaling by recruiting the RNF111 E3 ubiquitin ligase and promoting the degradation of inhibitory SMAD7. Also component of the AXIN1-HIPK2-TP53 complex which controls cell growth, apoptosis and development.
Death domain-associated protein 6 (DAXX, UniProt Q9UER7). Transcription corepressor known to repress transcriptional potential of several sumoylated transcription factors. Down-regulates basal and activated transcription. Its transcription repressor activity is modulated by recruiting it to subnuclear compartments like the nucleolus or PML/POD/ND10 nuclear bodies through interactions with MCSR1 and PML, respectively. Seems to regulate transcription in PML/POD/ND10 nuclear bodies together with PML and may influence TNFRSF6-dependent apoptosis thereby. Inhibits transcriptional activatiopn of PAX3 and ETS1 through direct protein-protein interactions. Modulates PAX5 activity; the function seems to involve CREBBP. Acts as an adapter protein in a MDM2-DAXX-USP7 complex by regulating the RING-finger E3 ligase MDM2 ubiquitination activity. Under non-stress condition, in association with the deubiquitinating USP7, prevents MDM2 self-ubiquitination and enhances the intrinsic E3 ligase activity of MDM2 towards TP53, thereby promoting TP53 ubiquitination and subsequent proteasomal degradation. Upon DNA damage, its association with MDM2 and USP7 is disrupted, resulting in increased MDM2 autoubiquitination and consequently, MDM2 degradation, which leads to TP53 stabilization. Acts as histone chaperone that facilitates deposition of histone H3.3. Acts as targeting component of the chromatin remodeling complex ATRX:DAXX which has ATP-dependent DNA translocase activity and catalyzes the replication-independent deposition of histone H3.3 in pericentric DNA repeats outside S-phase and telomeres, and the in vitro remodeling of H3.3-containing nucleosomes. Does not affect the ATPase activity of ATRX but alleviates its transcription repression activity. Upopn neuronal activation asociates with regulatory elements of selected immediate early genes where it promotes deposition of histone H3.3 which may be linked to transcriptional induction of these genes. Required for the recruitment of histone H3.3:H4 dimers to PML-nuclear bodies (PML-NBs); the process is independent of ATRX and facilitated by ASF1A; PML-NBs are suggested to function as regulatory sites for the incorporation of newly synthesized histone H3.3 into chromatin. In case of overexpression of centromeric histone variant CENPA (as found in various tumors) is involved in its mislocalization to chromosomes; the ectopic localization involves a heterotypic tetramer containing CENPA, and histones H3.3 and H4 and decreases binding of CTCF to chromatin. Proposed to mediate activation of the JNK pathway and apoptosis via MAP3K5 in response to signaling from TNFRSF6 and TGFBR2. Interaction with HSPB1/HSP27 may prevent interaction with TNFRSF6 and MAP3K5 and block DAXX-mediated apoptosis. In contrast, in lymphoid cells JNC activation and TNFRSF6-mediated apoptosis may not involve DAXX. Shows restriction activity towards human cytomegalovirus (HCMV).